MNXR184895: reaction in the MetaNetX namespace

Reaction: isoliquiritigenin (MNXM1106769) + Reduced flavin (MNXM728242) + O2 (MNXM735438) = Flavin (MNXM729101) + butein (MNXM736300) + H2O (WATER)
Not balanced or not checked.

The same reaction in each source database:
- ModelSEED rxn42979: O2 + Isoliquiritigenin + Reduced flavin = H2O + H+ + Butein + Flavin
